lactacystin
Mus musculus, Comparative Toxicogenomics Database, MeSH C067713

Lactacystin results in increased activity of protein:
- Casp3, Mapk8 (PMID 15618349)
- Mapk1, Mapk3 (PMID 21683092)

Lactacystin affects the localization of protein:
- Ahr (PMID 17445780)
- Aifm1 (PMID 16860906)

Lactacystin results in increased expression of protein:
- Mapk8ip1 (PMID 15618349)
- Nfe2l2 (PMID 12441344)

Lactacystin results in increased localization of protein:
- Aifm1 (PMID 21683092)

Lactacystin results in increased expression of protein modified form:
- Casp3 (PMID 29944914)

Lactacystin results in decreased degradation of protein:
- Cp (PMID 16405854)

Lactacystin results in increased expression of mRNA:
- Hmox1 (PMID 12441344)

Lactacystin results in increased ubiquitination of protein:
- Mttp (PMID 17405876)

Lactacystin affects the localization of protein mutant form:
- Sod1 (PMID 15034941)

Lactacystin results in increased cleavage of protein:
- Sptan1 (PMID 21683092)

Interactions in context:
- lactacystin inhibits the reaction [geldanamycin results in increased degradation of AHR protein] (PMID 12237327)
- lactacystin inhibits the reaction [Tetrachlorodibenzodioxin results in increased degradation of AHR protein] (PMID 10722677, 17445780)
- ATRN protein affects the reaction [lactacystin affects the localization of AIFM1 protein] (PMID 16860906)
- U 0126 inhibits the reaction [lactacystin results in increased localization of AIFM1 protein] (PMID 21683092)
- ATRN protein results in decreased susceptibility to lactacystin (PMID 16860906)
- lactacystin inhibits the reaction [Acetaminophen results in decreased expression of BCL2L1 protein] (PMID 15673306)
- calpeptin inhibits the reaction [[lactacystin results in increased activity of CASP3 protein] which results in increased cleavage of SPTAN1 protein] (PMID 21683092)
- [lactacystin results in increased activity of CASP3 protein] which results in increased cleavage of SPTAN1 protein (PMID 21683092)
- lactacystin inhibits the reaction [[benzyloxycarbonyl-isoleucyl-glutamyl-threonyl-aspartic acid fluoromethyl ketone results in decreased activity of CASP8 protein] inhibits the reaction [Dexamethasone results in increased expression of TSC22D3 protein]] (PMID 20671745)
- lactacystin inhibits the reaction [[cobaltiprotoporphyrin binds to HPX protein] which results in increased degradation of CCS protein] (PMID 19039664)
- lactacystin inhibits the reaction [[Heme binds to HPX protein] which results in increased degradation of CCS protein] (PMID 19039664)
- lactacystin promotes the reaction [Tetrachlorodibenzodioxin results in increased expression of CYP1A1 mRNA] (PMID 10722677, 10777561)
- lactacystin inhibits the reaction [LAMB1 protein affects the localization of GJA1 protein] (PMID 22150760)
- lactacystin inhibits the reaction [[Tetradecanoylphorbol Acetate co-treated with Ionomycin] results in increased expression of IFNG mRNA] (PMID 22398747)
- lactacystin inhibits the reaction [[Tetradecanoylphorbol Acetate co-treated with Ionomycin] results in increased expression of IL13 mRNA] (PMID 22398747)
- lactacystin inhibits the reaction [[Tetradecanoylphorbol Acetate co-treated with Ionomycin] results in increased expression of IL2 mRNA] (PMID 22398747)
- lactacystin inhibits the reaction [[Tetradecanoylphorbol Acetate co-treated with Ionomycin] results in increased expression of IL2RA mRNA] (PMID 22398747)
- lactacystin inhibits the reaction [[Tetradecanoylphorbol Acetate co-treated with Ionomycin] results in increased expression of IL4 mRNA] (PMID 22398747)
- U 0126 inhibits the reaction [lactacystin results in increased activity of MAPK1 protein] (PMID 21683092)
- U 0126 inhibits the reaction [lactacystin results in increased activity of MAPK3 protein] (PMID 21683092)
- lactacystin promotes the reaction [Cadmium Chloride results in increased expression of NFE2L2 protein] (PMID 12441344)
- lactacystin inhibits the reaction [GW 7647 inhibits the reaction [Lipopolysaccharides results in increased expression of NOS2 protein]] (PMID 17891158)
- lactacystin inhibits the reaction [pirinixic acid inhibits the reaction [Lipopolysaccharides results in increased expression of NOS2 protein]] (PMID 17891158)
- lactacystin inhibits the reaction [zinc protoporphyrin inhibits the reaction [Lipopolysaccharides results in increased expression of NOS2 protein]] (PMID 19376148)
- lactacystin inhibits the reaction [zinc protoporphyrin inhibits the reaction [lipoteichoic acid results in increased expression of NOS2 protein]] (PMID 19376148)
- lactacystin inhibits the reaction [zinc protoporphyrin inhibits the reaction [Peptidoglycan results in increased expression of NOS2 protein]] (PMID 19376148)
- lactacystin results in increased expression of and results in increased ubiquitination of OPTN protein (PMID 21059646)
- [PSMB8 protein co-treated with PSMB10 protein] affects the susceptibility to lactacystin (PMID 22398747)
- Copper promotes the reaction [lactacystin affects the localization of SOD1 protein mutant form] (PMID 15034941)
- Ditiocarb inhibits the reaction [lactacystin affects the localization of SOD1 protein mutant form] (PMID 15034941)
- calpain inhibitor III inhibits the reaction [lactacystin results in increased cleavage of SPTAN1 protein] (PMID 21683092)
- calpeptin inhibits the reaction [lactacystin results in increased cleavage of SPTAN1 protein] (PMID 21683092)
- lactacystin inhibits the reaction [[Tetradecanoylphorbol Acetate co-treated with Ionomycin] results in increased expression of TBX21 mRNA] (PMID 22398747)
- lactacystin promotes the reaction [Tetrachlorodibenzodioxin results in increased expression of TIPARP mRNA] (PMID 12147270)
- lactacystin inhibits the reaction [Lipopolysaccharides results in increased expression of TNF protein] (PMID 18809656)
- lactacystin inhibits the reaction [[Tetradecanoylphorbol Acetate co-treated with Ionomycin] results in increased expression of TNF mRNA] (PMID 22398747)

Effects on cell and tissue processes:
- lactacystin results in increased cell death, in Substantia Nigra, Neurons (PMID 18640276)
- lactacystin results in increased cell death, in Astrocytes, Cells, Cultured (PMID 21219333)
- Sirolimus inhibits the reaction [lactacystin results in increased cell death], in Substantia Nigra, Neurons (PMID 18640276)
- ARNT protein inhibits the reaction [lactacystin results in increased neuron death], in Dopaminergic Neurons, Cell Line, Tumor (PMID 16860906)
- lactacystin results in increased neuron death, in Dopaminergic Neurons, Cell Line, Tumor (PMID 16860906)
- lactacystin inhibits the reaction [Lipopolysaccharides results in increased nitric oxide production involved in inflammatory response], in RAW 264.7 Cells (PMID 18809656)
- lactacystin inhibits the reaction [Lipopolysaccharides results in increased nitric oxide production involved in inflammatory response], in Macrophages, Peritoneal, Cells, Cultured (PMID 18809656)
- lactacystin results in increased positive regulation of cell death, in RAW 264.7 Cells (PMID 18809656)
- lactacystin results in increased positive regulation of cell death, in Macrophages, Peritoneal, Cells, Cultured (PMID 18809656)
- lactacystin inhibits the reaction [[Tetradecanoylphorbol Acetate co-treated with Ionomycin] affects positive regulation of interleukin-13 production], in Spleen, Leukocytes, Cells, Cultured (PMID 22398747)
- lactacystin inhibits the reaction [[Tetradecanoylphorbol Acetate co-treated with Ionomycin] affects positive regulation of interleukin-2 production], in Spleen, Leukocytes, Cells, Cultured (PMID 22398747)
- lactacystin inhibits the reaction [[Tetradecanoylphorbol Acetate co-treated with Ionomycin] affects positive regulation of interleukin-4 production], in Spleen, Leukocytes, Cells, Cultured (PMID 22398747)
- lactacystin inhibits the reaction [[Tetradecanoylphorbol Acetate co-treated with Ionomycin] affects positive regulation of tumor necrosis factor production], in Spleen, Leukocytes, Cells, Cultured (PMID 22398747)
- lactacystin inhibits the reaction [[Tetradecanoylphorbol Acetate co-treated with Ionomycin] affects positive regulation of type II interferon production], in Spleen, Leukocytes, Cells, Cultured (PMID 22398747)
- lactacystin results in decreased proteasomal protein catabolic process, in RAW 264.7 Cells (PMID 18809656)
- lactacystin results in increased protein ubiquitination, in Substantia Nigra, Neurons (PMID 18640276)
- Sirolimus inhibits the reaction [lactacystin results in increased protein ubiquitination], in Substantia Nigra, Neurons (PMID 18640276)
- lactacystin inhibits the reaction [Hydrogen Peroxide results in increased proteolysis], in Embryo, Mammalian, Fibroblasts (PMID 22308036)
- lactacystin inhibits the reaction [Paraquat results in increased proteolysis], in Embryo, Mammalian, Fibroblasts (PMID 22308036)
- lactacystin inhibits the reaction [Peroxynitrous Acid results in increased proteolysis], in Embryo, Mammalian, Fibroblasts (PMID 22308036)
- lactacystin inhibits the reaction [Vitamin K 3 results in increased proteolysis], in Embryo, Mammalian, Fibroblasts (PMID 22308036)
- lactacystin results in decreased proteolysis, in Embryo, Mammalian, Fibroblasts (PMID 22308036)
- ATRN protein inhibits the reaction [lactacystin results in increased release of cytochrome c from mitochondria], in Dopaminergic Neurons, Cell Line, Tumor (PMID 16860906)
- lactacystin results in increased release of cytochrome c from mitochondria, in Dopaminergic Neurons, Cell Line, Tumor (PMID 16860906)
